WEE1 (WEE1 G2 checkpoint kinase)
Homo sapiens, PhosphoSitePlus regulatory sites

Protein type: EC 2.7.10.2; KINASE; Kinase, protein; Protein kinase, Other; Protein kinase, Ser/Thr (non-receptor); Protein kinase, tyrosine (non-receptor)
UniProt: P30291

Modified sites with a known effect (8):
- S53 phosphorylation: GHSTGEDsAFQEPDS | function: protein degradation; molecular association, regulation | process: cell cycle regulation | protein binding: BTRC (induced); FBW1B (induced) | PMID 15070733; 15350223; 16085715
- S121 phosphorylation: WEEEGFGsSSPVKSP | function: protein degradation; molecular association, regulation | protein binding: BTRC (induced) | PMID 16085715
- S123 phosphorylation: EEGFGSSsPVKSPAA | function: protein degradation; molecular association, regulation; phosphorylation | process: cell cycle regulation | protein binding: BTRC (induced); PLK1 (induced); FBW1B (induced) | note: primes PLK1 phosphorylation | PMID 15070733; 16085715; 23051732
- S139 phosphorylation: YFLGSSFsPVRCGGP | function: protein degradation; molecular association, regulation; phosphorylation | process: cell cycle regulation | protein binding: PLK1 (induced) | note: primes PLK1 phosphorylation | PMID 23051732
- S211 phosphorylation: SSVKLRGsSLFMDTE | function: protein degradation; molecular association, regulation | protein binding: BTRC (induced) | PMID 24817118
- S212 phosphorylation: SVKLRGSsLFMDTEK | function: protein degradation; molecular association, regulation | protein binding: BTRC (induced) | PMID 24817118
- T239 phosphorylation: QVNINPFtPDSLLLH | function: enzymatic activity, inhibited; phosphorylation | process: cell cycle regulation | note: Inhibits CDK1 phosphorylation and prevents SAC slippage | PMID 19858290; 25744022
- S642 phosphorylation: KKMNRSVsLTIY___ | function: intracellular localization; enzymatic activity, inhibited; enzymatic activity, induced | process: cell cycle regulation; cell growth, induced | protein binding: 14-3-3 theta (induced) | PMID 15964826; 33796458; 34168048; 34570813
